6,7-dimethyl-8-ribityllumazine synthase (gene RIBH, UniProt Q6G005, HMDBP13899); also called DMRL synthase, LS, Lumazine synthase

Organism: Bartonella quintana str. Toulouse
EC: 2.5.1.78
Specific function: Catalyzes the formation of 6,7-dimethyl-8-ribityllumazine by condensation of 5-amino-6-(D-ribitylamino)uracil with 3,4-dihydroxy-2-butanone 4-phosphate. This is the penultimate step in the biosynthesis of riboflavin.
Domains: DMRL_synthase (PF00885)

Associated metabolites:
Lumazine

Pathways:
Biosynthesis of cofactors (map01240); Biosynthesis of secondary metabolites (map01110); riboflavin biosynthesis; Riboflavin metabolism (map00740)

Gene Ontology:
Biological process: riboflavin biosynthetic process
Cellular component: riboflavin synthase complex
Molecular function: 6,7-dimethyl-8-ribityllumazine synthase activity

References:
PMID 15210978